Curated chemical-gene interactions, Comparative Toxicogenomics Database
Organism: Homo sapiens

Interactions in context:
- CES1 protein results in increased hydrolysis of the compound (PMID 25445008)
- CYP1A2 protein results in increased hydroxylation of the compound (PMID 24309420)
- CYP2D6 protein results in increased hydroxylation of the compound (PMID 24309420)
- CYP3A4 protein results in decreased ethylation of the compound (PMID 24309420)
- CYP3A4 protein results in increased hydroxylation of the compound (PMID 24309420)
- [NAT2 protein results in increased susceptibility to the compound] which results in increased expression of H2AX protein (PMID 36138126)
- NAT2 protein results in increased acetylation of the compound (PMID 24309420, 36138126)
- NAT2 protein results in increased susceptibility to the compound (PMID 36138126)

Effects on cell and tissue processes:
- [NAT2 protein results in increased susceptibility to the compound] which results in increased detection of oxidative stress, in Ovary, Cell Line (PMID 36138126)
- [NAT2 protein results in increased susceptibility to the compound] which results in increased DNA catabolic process, endonucleolytic, in Ovary, Cell Line (PMID 36138126)
- [[NAT2 protein results in increased susceptibility to the compound] which results in increased DNA catabolic process, endonucleolytic] which results in increased expression of H2AX protein, in Ovary, Cell Line (PMID 36138126)

Compound: dimethocaine (MeSH C066888)
